# C1x-C2x:*-*:C1x+C1y-C1x+C2y; C1y-C1y:*-*:C1x+C1x+N1y-C1x+C1x+N1y; C1y-C2y:*-*:C1x+C6a+N1y-C2x+C6a+N1y
KEGG reaction class RC03174 (atom-type changes at the reaction centre, the different atoms and the matched atoms)

Substrate-product pairs:
- (5R)-Carbapen-2-em-3-carboxylate / (3S,5S)-Carbapenam-3-carboxylic acid

Reactions:
- (3S,5S)-Carbapenam-3-carboxylic acid + 2-Oxoglutarate + Oxygen <=> (5R)-Carbapen-2-em-3-carboxylate + Succinate + CO2 + H2O (R10415)

Pathways:
- Carbapenem biosynthesis (rn00332)
- Metabolic pathways (rn01100)
- Biosynthesis of secondary metabolites (rn01110)

Orthologs:
- (5R)-carbapenem-3-carboxylate synthase [EC:1.14.20.3] (K18315)
